putative lysine transport system substrate-binding protein
KEGG ortholog K17073
Symbol: lysX1

## Pathways
ABC transporters (map02010)

## Functional classification
KEGG Orthology (KO) > Brite Hierarchies > Protein families: signaling and cellular processes > Transporters
Transporters > ABC transporters, prokaryotic type > Phosphate and amino acid transporters > Putative lysine transporter

## Cross-references
COG: COG0834
TC: 3.A.1.3.20

## References
Rodionov DA et al. Regulation of lysine biosynthesis and transport genes in bacteria: yet another RNA riboswitch? Nucleic Acids Res 31:6748-57 (2003) doi:10.1093/nar/gkg900
